Type: small molecule
Organism: Homo sapiens

Curated causal relations that act on it:
- HSD17B11 (Estradiol 17-beta-dehydrogenase 11) up-regulates the quantity of [this small molecule] by chemical modification.
  Evidence (PMID 16166196; Homo sapiens, zona reticulata): A novel 17beta-hydroxysteroid dehydrogenase (17beta-HSD) chronologically named type 12 17beta-HSD (17beta-HSD12), that transforms estrone (E1) into estradiol (E2) was identified by sequence similarity with type 3 17beta-HSD (17beta-HSD3) that catalyzes the formation of [this small molecule] from androstenedione in the testis.
- HSD3B1 (3 beta-hydroxysteroid dehydrogenase/Delta 5-->4-isomerase type 1) up-regulates the quantity of [this small molecule] by chemical modification.
  Evidence (PMID 1537836; Rattus norvegicus, gonad, zona reticulata): We have recently characterized two types of rat 3 beta-hydroxysteroid dehydrogenase/delta 5-delta 4 isomerase (3 beta-HSD) isoenzymes expressed in adrenals and gonads.   However, in the presence of NADH, type III isoenzyme, in common with the type I isoform, converts 5 alpha-androstane-3,17-dione (A-dione) and 5 alpha-dihydrotestosterone (DHT) to the corresponding 3 beta-hydroxysteroids.
- androst-4-ene-3,17-dione (small molecule) up-regulates the quantity of [this small molecule] as its precursor.
  Evidence (PMID 16166196; Homo sapiens, testis): A novel 17beta-hydroxysteroid dehydrogenase (17beta-HSD) chronologically named type 12 17beta-HSD (17beta-HSD12), that transforms estrone (E1) into estradiol (E2) was identified by sequence similarity with type 3 17beta-HSD (17beta-HSD3) that catalyzes the formation of [this small molecule] from androstenedione in the testis.
- androst-5-ene-3beta,17beta-diol (small molecule) up-regulates the quantity of [this small molecule] as its precursor.
  Evidence (PMID 1537836; Rattus norvegicus, gonad, zona reticulata): We have recently characterized two types of rat 3 beta-hydroxysteroid dehydrogenase/delta 5-delta 4 isomerase (3 beta-HSD) isoenzymes expressed in adrenals and gonads.   However, in the presence of NADH, type III isoenzyme, in common with the type I isoform, converts 5 alpha-androstane-3,17-dione (A-dione) and 5 alpha-dihydrotestosterone (DHT) to the corresponding 3 beta-hydroxysteroids.
- CYP19A1 (Aromatase) down-regulates the quantity of [this small molecule] by chemical modification.
  Evidence (PMID 27702664; Homo sapiens, ovary): The cytochrome P450 aromatase is involved in the last step of sex hormones biosynthesis by converting androgens into estrogens.  Human aromatase (CYP19A1) is a membrane-bound class II cytochrome P450 that converts androgens into estrogens [1], [2], [3], [4]. Specifically, the enzyme is involved sex hormones biosynthesis where it is responsible for the conversion of androstenedione, [this small molecule] and 16alpha-hydroxytestosterone into estrone, estradiol and estriol, respectively

Regulated entity: testosterone
Identifier: CHEBI:17347